2-aminoacrylic acid (Homo sapiens): relations recorded in Recon X
The pairs below are inferred automatically from reactions and complexes. Any citations are for those, not for the pair itself.

2-aminoacrylic acid is produced from 3,5-diiodo-L-tyrosine [PMID 2997169, 3153466, 3475693]; 3-iodo-L-tyrosine [PMID 2997169, 3153466, 3475693]; L-serine [PMID 2674117]; hydrogen peroxide [PMID 2997169, 3153466, 3475693].
2-aminoacrylic acid is used to produce L-cysteate(1-) [PMID 3346220, 6351723]; adenosine 3',5'-bismonophosphate(4-) [PMID 3346220, 6351723]; ammonium [PMID 500639]; pyruvate [PMID 500639].
2-aminoacrylic acid reacts with 3'-phosphonato-5'-adenylyl sulfate(4-) [PMID 3346220, 6351723].